Reaction: Lysophosphatidyl ethanolamine(plasmodium,C20:4) (MNXM1093309) + H2O (WATER) = (5Z,8Z,11Z,14Z)-eicosatetraenoate (MNXM1107770) + glycerophosphatidylethanolamine (MNXM1364224)
Not balanced or not checked.
Compounds:
- Lysophosphatidyl ethanolamine(plasmodium,C20:4) (MNXM1093309; biggM:lpe_pf_20_4)
- H2O (WATER; mnx:WATER), H2O, charge 0, SMILES [H]O[H]
- (5Z,8Z,11Z,14Z)-eicosatetraenoate (MNXM1107770; chebi:32395), C20H31O2, charge -1, SMILES CCCCC/C=C\C/C=C\C/C=C\C/C=C\CCCC(=O)[O-]
- glycerophosphatidylethanolamine (MNXM1364224; chebi:52330), C5H14NO6P, charge 0, SMILES NCCOP(=O)(O)OCC(O)CO

The same reaction in each source database:
- BiGG: Sn-Glycero-3-phosphoethanolamine + H+ + Arachidonic acid = H2O H2O + Lysophosphatidyl ethanolamine(plasmodium,C20:4)

Names: Lysophospholipase(lysophosphatidyl ethanolamine,C20:4)

Source identifiers: BiGG LPASE_2_20_4
MetaNetX MNXR159227
